eptB, KDO phosphoethanolamine transferase, Ca(2+)-inducible (Escherichia coli K-12)
============================================================

Lipid-related gene in the LIPID MAPS Proteome Database (LMP007669). Gene ID 948068. UniProt P37661.

Synonyms: ECK3533; JW5660; pagC; yhjW
Summary: Localized to the inner membrane by subcellular fractionation (Reynolds, 2005). [More information is available at EcoGene: EG12267]. The eptB gene encodes the Ca2+-induced phosphoethanolamine transferase . [More information is available at EcoCyc: EG12267].
Cofactor: Name=Ca(2+); Xref=ChEBI:CHEBI:29108; Evidence={ECO:0000269 PubMed:15795227};
Enzyme Regulation: Inhibited by calcium concentrations higher than 1 mM. {ECO:0000269 PubMed:15795227}.
Function: Catalyzes the addition of a phosphoethanolamine (pEtN) moiety to the outer 3-deoxy-D-manno-octulosonic acid (KDO) residue of a KDO(2)-lipid A. Phosphatidylethanolamines with one unsaturated acyl group functions as pEtN donors and the reaction releases diacylglycerol. {ECO:0000269 PubMed:15795227}.
Similarity: Belongs to the phosphoethanolamine transferase family. EptB subfamily. {ECO:0000305}.
Subcellular Location: Cell inner membrane {ECO:0000269 PubMed:15795227}; Multi-pass membrane protein {ECO:0000269 PubMed:15795227}.
GO function: phosphatidylethanolamine:Kdo2-lipid A phosphoethanolamine transferase activity (IDA); sulfuric ester hydrolase activity (IEA)
GO process: lipid A biosynthetic process (IDA); lipopolysaccharide biosynthetic process (IEA)
GO component: integral component of membrane (IEA); plasma membrane (IDA)
Domains: Alkaline phosphatase-like, alpha/beta/alpha; Alkaline-phosphatase-like, core domain; DUF1705; Sulfatase